Automatic matches of the figure's words to Homo sapiens gene names (unchecked): TFAM, PPARGC1A, NRF1

Caption: Proposed signaling pathway for the effect of resveratrol involving ER (estrogen receptor). Estrogen related receptor alpha (ERRα), PPAR gamma co-activator 1 alpha (PGC-1α), nuclear respiratory factors 1 and 2 (NRF1, NRF2), mitochondrial transcription factor A (Tfam).
Paper: Resveratrol and Myopathy. Jean Bastin, et al. Nutrients. 2016 May;8(5):254. PMC4882667, Figure 2
Pathway figure: Proposed signaling pathway for the effect of resveratrol involving ER (estrogen receptor)
